Organism: Saccharomyces cerevisiae S288C
Source: Saccharomyces Genome Database

Targets (11):
- FYV5 (YCL058C), Fyv5p: chromatin immunoprecipitation
- SHE9 (YDR393W), She9p: chromatin immunoprecipitation
- EDC3 (YEL015W), Edc3p: chromatin immunoprecipitation
- SPO73 (YER046W), Spo73p: chromatin immunoprecipitation
- MTO1 (YGL236C), tRNA modification protein MTO1: chromatin immunoprecipitation
- SLX9 (YGR081C), Slx9p: chromatin immunoprecipitation
- TOM20 (YGR082W), TOM complex receptor protein TOM20: chromatin immunoprecipitation
- TRS65 (YGR166W), Trs65p: chromatin immunoprecipitation
- SAM35 (YHR083W), SAM complex subunit SAM35: chromatin immunoprecipitation
- PAP1 (YKR002W), polynucleotide adenylyltransferase PAP1: chromatin immunoprecipitation
- ASP3-1 (YLR155C), asparaginase ASP3-1: chromatin immunoprecipitation

Regulator: ADF1
Regulator gene: YCL058W-A, Adf1p
